DBIRD complex
Homo sapiens, CORUM

DBC1 and ZIRD form a stable complex that binds RNAPII (RNA polymerase II). DBIRD complex acts at the interface between mRNP (messengerribonucleoprotein particle) particles and RNAPII, integratingtranscript elongation with the regulation of alternative splicing.

Synonyms: DBC1-ZIRD complex, CCAR2-ZNF326 complex
Functions: regulation of alternative mRNA splicing, via spliceosome; transcription elongation by RNA polymerase II
Cell line: HEK 293 cells
Purification: coimmunoprecipitation; molecular sieving
Reference: PMID 22446626

Subunits (2):
- CCAR2 (cell cycle and apoptosis regulator 2): Cell cycle and apoptosis regulator protein 2
- ZNF326 (zinc finger protein 326): DBIRD complex subunit ZNF326
